Relations of Homo sapiens AMDHD2 in Recon X, through Pathway Commons
These relations were computed from reaction records, so a cited paper may support only one of the underlying steps.

AMDHD2 catalyses a step that follows the step catalysed by GNPNAT1; NAGK [PMID 10824116]; PGM3 [PMID 11004509].
AMDHD2 catalyses a step that precedes the step catalysed by AACS [PMID 10843999, 12623130]; ACSS2 [PMID 10843999, 12623130]; ACY1 [PMID 9518469]; ACY3 [PMID 8252036, 10837925]; GNPDA1 [PMID 9438414, 9714720, 12616532, 12965206, 21073341, 22692205]; GNPDA2 [PMID 9438414, 9714720, 12616532, 12965206, 21073341, 22692205]; GNPNAT1 [PMID 18675810, 21073341, 22692205]; SLC7A9 [PMID 12739169].
AMDHD2 controls consumption of N-acetyl-D-glucosamine 6-phosphate(2-).
AMDHD2 controls production of D-glucosamine 6-phosphate; acetate.